Reaction: (2E,5Z,8Z,11Z,14Z)-eicosapentaenoyl-CoA + FADH2 = (5Z,8Z,11Z,14Z)-eicosatetraenoyl-CoA + FAD
Not balanced or not checked.
Compounds:
- (2E,5Z,8Z,11Z,14Z)-eicosapentaenoyl-CoA (MNXM1092945; biggM:eico2581114coa)
- FADH2 (MNXM1105762; chebi:58307), C27H33N9O15P2, charge -2, SMILES CC1=CC2=C(C=C1C)N(C[C@H](O)[C@H](O)[C@H](O)COP(=O)([O-])OP(=O)([O-])OC[C@H]1O[C@@H](N3C=NC4=C3N=CN=C4N)[C@H](O)[C@@H]1O)C1=C(N2)C(=O)NC(=O)N1
- (5Z,8Z,11Z,14Z)-eicosatetraenoyl-CoA (MNXM1104493; chebi:57368), C41H62N7O17P3S, charge -4, SMILES CCCCC/C=C\C/C=C\C/C=C\C/C=C\CCCC(=O)SCCNC(=O)CCNC(=O)[C@H](O)C(C)(C)COP(=O)([O-])OP(=O)([O-])OC[C@H]1O[C@@H](N2C=NC3=C2N=CN=C3N)[C@H](O)[C@@H]1OP(=O)([O-])[O-]
- FAD (MNXM1364149; chebi:57692), C27H33N9O15P2, charge 0, SMILES CC1=CC2=C(C=C1C)N(C[C@H](O)[C@H](O)[C@H](O)COP(=O)(O)OP(=O)(O)OC[C@H]1O[C@@H](N3C=NC4=C3N=CN=C4N)[C@H](O)[C@@H]1O)C1=NC(=O)NC(=O)C1=N2

The same reaction in each source database:
- BiGG: Flavin adenine dinucleotide reduced + (2E,5Z,8Z,11Z,14Z)-eicosapentaenoyl-CoA = C20:4-CoA + Flavin adenine dinucleotide oxidized

Names: Acyl-CoA oxidase (20:4(5Z,8Z,11Z,14Z))

Source identifiers: BiGG ACOAOX204_5Z8Z11Z14Z_x
MetaNetX MNXR154359
